MNXR120744: reaction in the MetaNetX namespace

Reaction: GDP (MNXM1103285) + alpha-D-mannosyl phosphomycoketide (MNXM729472) = GDP-alpha-D-mannose (MNXM1104188) + phosphomycoketide C32 (MNXM1368388) + H(+) (MNXM1)
Mass and charge balanced.
EC numbers: 2.4.1.M6

The same reaction in each source database:
- MetaCyc RXN-17204: C32-phosphomycoketide + GDP-alpha-D-mannose = beta-D-mannosyl C32-phosphomycoketide + GDP
- ModelSEED rxn41114: H+ + GDP-mannose + C32-phosphomycoketide = GDP + C32 beta-D-mannosyl phosphomycoketide
